Biosynthesis of 1-nonadecene, (14Z)-1,14-nonadecadiene in Synechococcus sp. PCC 7002

Organism: Synechococcus sp. PCC 7002 (NCBI taxon 32049)
Biosynthetic class: PKS, Type I
Locus: CP000951.1, positions 1205897-1214059. Evidence linking the locus to the compound: Knock-out studies; Enzymatic assays; Heterologous expression
Annotation: completeness complete, quality questionable.

Compounds
1-nonadecene: C19H38, 266.2974 Da; SMILES CCCCCCCCCCCCCCCCCC=C; bioactivity: cold stress; database ids pubchem:29075
(14Z)-1,14-nonadecadiene: database ids chemspider:28184646

The thioester release mechanism of this pathway involves a release via hydrolysis and decarboxylation which was not an option for this submission.

Genes, in cluster order
6056266 (SYNPCC7002_A1173, ACA99172.1; 2720 aa, - strand): polyketide synthase. role: activation / processing (shown by knock-out); domain order CAL_domain - ACP - PKS_KS(Hybrid-KS) - PKS_AT - PKS_KR - PP-binding

Assembly line
Module 1 on 6056266 (PKS modular): ketosynthase - acyltransferase - ligase - ketoreductase - Sulfotransferase - thioesterase - ACP - ACP

References: PMID 24475038, PMID 21531827, PMID 25063658, PMID 22991895